desnitroimidacloprid
Homo sapiens, Comparative Toxicogenomics Database, MeSH C529522

Desnitroimidacloprid results in increased activity of protein:
- CHRNA7 (PMID 34628512)

Interactions in context:
- desnitroimidacloprid results in increased activity of [CHRNA3 protein binds to CHRNB4 protein] (PMID 34628512)
- Tubocurarine inhibits the reaction [desnitroimidacloprid results in increased activity of [CHRNA3 protein binds to CHRNB4 protein]] (PMID 34628512)
- desnitroimidacloprid results in increased activity of [CHRNA4 protein binds to CHRNB2 protein] (PMID 34628512)
- desnitroimidacloprid results in increased activity of [CHRNA4 protein binds to CHRNB4 protein] (PMID 34628512)
- Mecamylamine inhibits the reaction [desnitroimidacloprid results in increased activity of [CHRNA4 protein binds to CHRNB2 protein]] (PMID 34628512)
- methyllycaconitine inhibits the reaction [desnitroimidacloprid results in increased activity of CHRNA7 protein] (PMID 34628512)

Effects on cell and tissue processes:
- 1-(5-chloro-2,4-dimethoxyphenyl)-3-(5-methylisoxazol-3-yl)urea promotes the reaction [desnitroimidacloprid results in increased positive regulation of cytosolic calcium ion concentration], in Embryo, Mammalian, Neural Stem Cells, Cell Line (PMID 34628512)
- [desnitroimidacloprid co-treated with 1-(5-chloro-2,4-dimethoxyphenyl)-3-(5-methylisoxazol-3-yl)urea] results in increased positive regulation of cytosolic calcium ion concentration, in Neural Stem Cells, Cell Line, Tumor (PMID 34628512)
- desnitroimidacloprid inhibits the reaction [5-(2-azetidinylmethoxy)-2-chloropyridine results in increased positive regulation of cytosolic calcium ion concentration], in Embryo, Mammalian, Neural Stem Cells, Cell Line (PMID 34628512)
- desnitroimidacloprid inhibits the reaction [Acetylcholine results in increased positive regulation of cytosolic calcium ion concentration], in Embryo, Mammalian, Neural Stem Cells, Cell Line (PMID 34628512)
- desnitroimidacloprid inhibits the reaction [[Nicotine co-treated with 1-(5-chloro-2,4-dimethoxyphenyl)-3-(5-methylisoxazol-3-yl)urea] results in increased positive regulation of cytosolic calcium ion concentration], in Neural Stem Cells, Cell Line, Tumor (PMID 34628512)
- desnitroimidacloprid inhibits the reaction [Nicotine results in increased positive regulation of cytosolic calcium ion concentration], in Embryo, Mammalian, Neural Stem Cells, Cell Line (PMID 34628512)
- desnitroimidacloprid results in increased positive regulation of cytosolic calcium ion concentration, in Embryo, Mammalian, Neural Stem Cells, Cell Line (PMID 34628512)
- Mecamylamine inhibits the reaction [[desnitroimidacloprid co-treated with 1-(5-chloro-2,4-dimethoxyphenyl)-3-(5-methylisoxazol-3-yl)urea] results in increased positive regulation of cytosolic calcium ion concentration], in Neural Stem Cells, Cell Line, Tumor (PMID 34628512)
- Mecamylamine inhibits the reaction [desnitroimidacloprid results in increased positive regulation of cytosolic calcium ion concentration], in Embryo, Mammalian, Neural Stem Cells, Cell Line (PMID 34628512)
- methyllycaconitine inhibits the reaction [desnitroimidacloprid results in increased positive regulation of cytosolic calcium ion concentration], in Embryo, Mammalian, Neural Stem Cells, Cell Line (PMID 34628512)
- triethyl-(beta-4-stilbenoxyethyl)ammonium inhibits the reaction [desnitroimidacloprid results in increased positive regulation of cytosolic calcium ion concentration], in Embryo, Mammalian, Neural Stem Cells, Cell Line (PMID 34628512)
- Tubocurarine inhibits the reaction [desnitroimidacloprid results in increased positive regulation of cytosolic calcium ion concentration], in Embryo, Mammalian, Neural Stem Cells, Cell Line (PMID 34628512)
